Mitogen-activated protein kinase signaling pathway in lung squamous cell carcinoma
SFTA1P, LINC00968, GATA6-AS1, TBX5-AS1, and FEZF1-AS1 are crucial long non-coding RNAs associated with the prognosis of lung squamous cell carcinoma. Youwen Xiong, et al. Oncol Lett. 2019 Oct;18(4):3985-3993. PMC6757264, F7

The mitogen-activated protein kinase signaling pathway in lung squamous cell carcinoma. Red and green represent upregulated and downregulated genes, respectively.

Candidate Homo sapiens genes, from OCR of the figure and alias matching: BAP1, MPI, SRF, FLNA, JUN, TNF, FAS, DAXX, MAX, CD14, TAB2, TRAF6, NLK, NEB
